Equation: an N(6)-alkylaminopurine + UDP-alpha-D-glucose = an N(6)-alkylamino-7-beta-D-glucosylpurine + UDP + H(+)
Left side:
- an N(6)-alkylaminopurine [6-alkylaminopurine]: CHEBI:17524; formula C5H4N5R, charge 0; SMILES *Nc1ncnc2[nH]cnc12
- UDP-alpha-D-glucose [UDP-α-D-glucose(2−)]: CHEBI:58885; formula C15H22N2O17P2, charge -2; SMILES O=c1ccn([C@@H]2O[C@H](COP(=O)([O-])OP(=O)([O-])O[C@H]3O[C@H](CO)[C@@H](O)[C@H](O)[C@H]3O)[C@@H](O)[C@H]2O)c(=O)[nH]1
Right side:
- an N(6)-alkylamino-7-beta-D-glucosylpurine [6-alkylamino-7-β-D-glucosylpurine]: CHEBI:15704; formula C11H14N5O5R, charge 0; SMILES *Nc1ncnc2ncn([C@@H]3O[C@H](CO)[C@@H](O)[C@H](O)[C@H]3O)c12
- UDP [UDP(3−)]: CHEBI:58223; formula C9H11N2O12P2, charge -3; SMILES O=c1ccn([C@@H]2O[C@H](COP(=O)([O-])OP(=O)([O-])[O-])[C@@H](O)[C@H]2O)c(=O)[nH]1
- H(+) [hydron]: CHEBI:15378; formula H, charge 1; SMILES [H+]
Reaction SMILES (left to right): *NC1=NC=NC2=C1N=CN2.O=C1C=CN([C@@H]2O[C@H](COP(=O)([O-])OP(=O)([O-])O[C@H]3O[C@H](CO)[C@@H](O)[C@H](O)[C@H]3O)[C@@H](O)[C@H]2O)C(=O)N1>>*NC1=NC=NC2=C1N([C@@H]1O[C@H](CO)[C@@H](O)[C@H](O)[C@H]1O)C=N2.O=C1C=CN([C@@H]2O[C@H](COP(=O)([O-])OP(=O)([O-])[O-])[C@@H](O)[C@H]2O)C(=O)N1.[H+]
Status: approved, chemically balanced.

Literature: PMID:486500

Enzyme classification: EC 2.4.1.118, cytokinin 7-beta-glucosyltransferase
Gene Ontology function: GO:0047807 cytokinin 7-beta-glucosyltransferase activity
Cross-references: MetaCyc CYTOKININ-7-BETA-GLUCOSYLTRANSFERASE-RXN; MetaCyc CYTOKININ-7-BETA-GLUCOSYLTRANSFERASE-RXN; KEGG R04071
Rhea entry RHEA:23272.
